MNXR167169: reaction in the MetaNetX namespace

Reaction: 2-[(3S)-3-carboxy-3-(methylamino)propyl]-L-histidyl-[translation elongation factor 2] + S-adenosyl-L-homocysteine = 2-[(3S)-amino-3-carboxypropyl]-L-histidyl-[translation elongation factor 2] + S-adenosyl-L-methionine
Not balanced or not checked.
Compounds:
- 2-[(3S)-3-carboxy-3-(methylamino)propyl]-L-histidyl-[translation elongation factor 2] (MNXM1089947; rheaG:10170)
- S-adenosyl-L-homocysteine (MNXM1102167; chebi:57856), C14H20N6O5S, charge 0, SMILES NC1=NC=NC2=C1N=CN2[C@@H]1O[C@H](CSCC[C@H]([NH3+])C(=O)[O-])[C@@H](O)[C@H]1O
- 2-[(3S)-amino-3-carboxypropyl]-L-histidyl-[translation elongation factor 2] (MNXM1091309; rheaG:9749)
- S-adenosyl-L-methionine (MNXM1363767; chebi:59789), C15H23N6O5S, charge 1, SMILES C[S+](CC[C@H]([NH3+])C(=O)[O-])C[C@H]1O[C@@H](N2C=NC3=C2N=CN=C3N)[C@H](O)[C@@H]1O

The same reaction in each source database:
- Rhea 36419: 2-[(3S)-amino-3-carboxypropyl]-L-histidyl-[translation elongation factor 2] + S-adenosyl-L-methionine = 2-[(3S)-3-carboxy-3-(methylamino)propyl]-L-histidyl-[translation elongation factor 2] + S-adenosyl-L-homocysteine + H(+)
